prox1a (ZFIN:ZDB-GENE-980526-397)
GO-CAM causal activity model. Organism: Danio rerio.

Annotated activities:
- prox1a acts causally upstream of or within negative regulation of DNA-templated transcription [PMID 14517294]
- prox1a acts causally upstream of or within lymphangiogenesis [PMID 20976189]
- prox1a acts causally upstream of or within forebrain neuron development [PMID 18331627]
- prox1a acts causally upstream of or within neuromast deposition [PMID 19948062]
- prox1a acts causally upstream of or within neuromast hair cell differentiation [PMID 19948062]
- prox1a acts causally upstream of or within myofibril assembly [PMID 11410536]
Other statements:
- prox1a (located in nucleus) [PMID 11410536]